Regulon: HcpR regulon
Organism: Bacteroides plebeius DSM 17135
Source: RegPrecise 3
Regulator type: Transcription factor
Regulation mode: activator
Size: 3 genes in 3 operons
Method: comparative genomics reconstruction; positions are relative to the first gene's start codon
Biological process: Nitrosative stress response
Effector: Nitric oxide
Regulator family: CRP
Regulator locus tag: BACPLE_00934
Regulog: HcpR - Bacteroidaceae

Regulated operons:
Operon hcpR
  Site: CTGTCACCTATGTGACAC at -45 (score 5.5)
  hcpR (BACPLE_00934): Hcp transcriptional regulator HcpR, Crp family
Operon hcp
  Site: GTGTCACATAGGTGACAG at -87 (score 5.5)
  hcp (BACPLE_00933): Hydroxylamine reductase (EC 1.7.-.-)
Operon dnrN
  Site: GTGTCACGTATGTGACAA at -74 (score 5.5)
  dnrN (BACPLE_01452): Nitric oxide-dependent regulator DnrN or NorA
